Relations of Homo sapiens PCBP2 in PhosphoSitePlus, through Pathway Commons

PCBP2 has its phosphorylation controlled by MAPK1 [PMID 16964243, 17446864, 17475908, 17924679, 18452278, 18669648 and 41 more]; MAPK3 [PMID 16964243, 17446864, 17475908, 17924679, 18452278, 18669648 and 41 more].